KITLG: innate immunity interactions
Curated in InnateDB. Organism: Homo sapiens.

ADAM33 cleaves KITLG (cleavage reaction; ADAM33 as enzyme, KITLG as enzyme). protease assay, PMID 14676211
CMA1 hydrolyzes KITLG (protein cleavage; CMA1 as enzyme, KITLG as enzyme). protease assay, PMID 9256427